Complex: BLOC-2 complex
Organism: Drosophila melanogaster
Complex Portal accession: CPX-2755
Also called: Biogenesis of lysosome-related organelles complex-1; BLOC2 complex

Adaptor complex required for the biogenesis of specialized organelles of the endosomal-lysosomal system, such as melanosomes and platelet dense granules. Involved in eye pigmentation.

Gene Ontology: cargo adaptor activity (GO:0140312); compound eye pigmentation (GO:0048072); BLOC-2 complex (GO:0031084)

Components:
p (BLOC-2 complex member HPS5 homolog, UniProt Q9VHN9)
CG14562 (UniProt Q9VNX0)

Evidence: biological system reconstruction evidence based on inference from background scientific knowledge used in manual assertion (ECO:0005547)
References: PMID 17156100, PMID 20102546